A compound

Properties
Formula: C7H8O4
Exact mass: 156.0423
Mol weight: 156.14

Reactions
4-Methylcatechol + Oxygen <=> this compound (R05299, EC 1.13.11.1)
4-Methylmuconolactone <=> this compound (R05300, EC 5.5.1.1)
this compound <=> 3-Methylmuconolactone (R09229, EC 5.5.1.1)

Pathways
Toluene degradation (map00623)
Microbial metabolism in diverse environments (map01120)
Degradation of aromatic compounds (map01220)

Name of this compound: 3-Methyl-cis,cis-hexadienedioate
KEGG compound C04112
Also called: 3-Methyl-cis,cis-muconate

Cross-references
PubChem: 6802
ChEBI: 28958
NIKKAJI: J738.331B
